RG108
Mus musculus, Comparative Toxicogenomics Database, MeSH C503639

RG108 results in increased expression of protein:
- Foxp3 (PMID 19109157)

Interactions in context:
- RG108 inhibits the reaction [Kainic Acid results in increased methylation of GRIA2 gene] (PMID 24098468)
